MNXR159161: Transport of LeuAsnAsp, Extracellular

Reaction: PMF [side 1] + Leucyl-Asparaginyl-Aspartate [side 1] = PMF [side 2] + Leucyl-Asparaginyl-Aspartate [side 2]
Mass and charge balanced. Transport between compartments.

The same reaction in each source database:
- BiGG LEUASNASPt (Transport of LeuAsnAsp, Extracellular): H+ [cytosol] + Leucyl-Asparaginyl-Aspartate [cytosol] = H+ [extracellular] + Leucyl-Asparaginyl-Aspartate [extracellular]
- VMH LEUASNASPt: h [extracellular] + Leucyl-Asparaginyl-Aspartate [extracellular] => h [cytosol] + Leucyl-Asparaginyl-Aspartate [cytosol]
